EC 1.1.1.276: serine 3-dehydrogenase (NADP+) (BRENDA)
BRENDA pathways: CO2 fixation in Crenarchaeota
KEGG pathways: Microbial metabolism in diverse environments; Pyrimidine metabolism
MetaCyc pathways: 3-hydroxypropanoate cycle; 3-hydroxypropanoate/4-hydroxybutanate cycle; beta-alanine degradation III; glyoxylate assimilation; uracil degradation III

Chowdhury, E.K.; Higuchi, K.; Nagata, S.; Misono, H. A novel NADP+ dependent serine dehydrogenase from Agrobacterium tumefaciens (1997), Biosci. Biotechnol. Biochem., 61, 152-157.
Organisms: Agrobacterium tumefaciens
Reaction and mechanism: L-serine + NADP+ = 2-aminoacetaldehyde + CO2 + NADPH + H+ (sequential mechanism)
Natural substrates and products: L-serine + NADP+ -> 2-aminomalonate semialdehyde + NADPH
Substrates and products: 2-methyl-DL-serine + NADP+ -> 2-amino-2-methyl-3-oxopropanoic acid + NADPH (8.7% activity compared to L-serine); 3-hydroxypropanoate + NADP+ -> 3-oxopropanoate + NADPH (1.6% activity compared to L-serine); D-3-hydroxyisobutyrate + NADP+ -> 2-methyl-3-oxopropanoic acid + NADPH (3.5% activity compared to L-serine); D-glycerate + NADP+ -> ? (12.9% activity compared to L-serine); D-serine + NADP+ -> 2-aminomalonate semialdehyde + NADPH (55.2% activity compared to L-serine); L-3-hydroxyisobutyrate + NADP+ -> 2-methyl-3-oxopropanoic acid + NADPH (8.5% activity compared to L-serine); L-glycerate + NADP+ -> ? (11.3% activity compared to L-serine); L-serine + NADP+ -> 2-aminomalonate semialdehyde + NADPH (best substrate); no activity with 4-hydroxybutyrate, DL-2-hydroxybutyrate, DL-2-hydroxyisobutyrate, DL-2-hydroxycaproate, DL-2-hydroxyisocaproate, 3-phosphoglycerate, DL-lactate, L-malate, glycollate, glycerol, D-threonine, DL-threo-phenylserine, DL-homoserine, DL-isoserine, L-alanine, beta-alanine, L-aspartate, L-glutamate, L-valine, L-leucine, L-methionine, L-lysine, L-phenylalanine, and glycine
Cofactors: NADP+ (dependent on); NADP+ (NAD+ cannot replace NADP+)
Metals and ions: no effect with Cu2+, Mg2+, Mn2+, Zn2+, Fe2+
Inhibitors (-): 2-methylmalonate (competitive against L-serine, noncompetitive against NADP+); Co2+ (weak); D-cysteine (competitive against L-serine, noncompetitive against NADP+); Hg2+ (strong); L-cysteine (competitive against L-serine, noncompetitive against NADP+); malonate (competitive against L-serine, noncompetitive against NADP+); no inhibition by EDTA, sodium arsenate, o-phenethroline, alpha,alpha'-dipyridyl and very slight inhibition by sodium azide; N-ethylmaleimide; p-chloromercuribenzoate (strong); Tartronate (competitive against L-serine, noncompetitive against NADP+)
Ki: 0.067 mM for L-cysteine (versus L-serine, pH 9.0, 30°C); 0.21 mM for L-cysteine (versus NADP+, pH 9.0, 30°C); 0.59 mM for D-cysteine (versus L-serine, pH 9.0, 30°C); 9.9 mM for D-cysteine (versus NADP+, pH 9.0, 30°C); 10 mM for 2-methylmalonate (versus NADP+, pH 9.0, 30°C); 11 mM for malonate (versus L-serine, pH 9.0, 30°C); 12 mM for 2-methylmalonate (versus L-serine, pH 9.0, 30°C); 13 mM for Tartronate (versus L-serine, pH 9.0, 30°C); 17 mM for malonate (versus NADP+, pH 9.0, 30°C); 18 mM for Tartronate (versus NADP+, pH 9.0, 30°C)
KM: 0.029 mM for NADP+ (pH 9.0, 30°C); 42 mM for L-serine (pH 9.0, 30 °C); 44 mM for D-serine (pH 9.0, 30 °C); 54 mM for L-Glycerate (pH 9.0, 30 °C); 56 mM for D-glycerate (pH 9.0, 30 °C)
Specific activity: 45.3 µmol/min/mg (purified enzyme)
Molecular weight: 100000 Da (gel filtration)
pH optimum: 9.1
Temperature optimum: 30 °C (assay at)
pH stability: 7-8 (stable at)
Thermal stability: 35 °C (stable at)

Fujisawa, H.; Nagata, S.; Chowdhury, E.K.; Matsumoto, M.; Misono, H. Cloning and sequencing of the serine dehydrogenase gene from Agrobacterium tumefaciens (2002), Biosci. Biotechnol. Biochem., 66, 1137-1139.
Organisms: Agrobacterium tumefaciens, Agrobacterium tumefaciens ICR 1600, Escherichia coli, Escherichia coli JM109
Natural substrates and products: L-serine + NADP+ -> 2-aminomalonate semialdehyde + NADPH [Escherichia coli, Agrobacterium tumefaciens, Agrobacterium tumefaciens ICR 1600, Escherichia coli JM109]
Substrates and products: L-serine + NADP+ -> 2-aminomalonate semialdehyde + NADPH (enzyme belongs to the short-chain alcohol dehydrogenase family, similar reaction mechanism; product: 2-aminomalonate semialdehyde spontaneously decarboxylates into 2-aminoacetaldehyde) [Agrobacterium tumefaciens, Agrobacterium tumefaciens ICR 1600]
Cofactors: NADP+ (dependent on) [Escherichia coli, Agrobacterium tumefaciens]
Specific activity: 0.0013 µmol/min/mg [Escherichia coli]; 0.043 µmol/min/mg (recombinant enzyme in Escherichia coli) [Agrobacterium tumefaciens]
Subunits: tetramer [Escherichia coli]; tetramer (x * 25000-26600, recombinant enzyme, SDS-PAGE and amino acid sequence determination) [Agrobacterium tumefaciens]
Temperature optimum: 30 °C (assay at) [Escherichia coli, Agrobacterium tumefaciens]
Cloning: DNA sequence determination and analysis, expression in Escherichia coli JM109 [Agrobacterium tumefaciens]
Purification: recombinant from Escherichia coli, to homogeneity [Agrobacterium tumefaciens]

Fujisawa, H.; Nagata, S.; Misono, H. Characterization of short-chain dehydrogenase/reductase homologues of Escherichia coli (YdfG) and Saccharomyces cerevisiae (YMR226C) (2003), Biochim. Biophys. Acta, 1645, 89-94.
Organisms: Escherichia coli, Escherichia coli YdfG, Saccharomyces cerevisiae, Saccharomyces cerevisiae YMR226C
Protein: YdfG [Escherichia coli, Escherichia coli YdfG]; YMR226C [Saccharomyces cerevisiae, Saccharomyces cerevisiae YMR226C]
Natural substrates and products: L-serine + NADP+ -> 2-aminomalonate semialdehyde + NADPH [Escherichia coli, Saccharomyces cerevisiae, Saccharomyces cerevisiae YMR226C, Escherichia coli YdfG]
Substrates and products: 2-methyl-DL-serine + NADP+ -> 2-amino-2-methyl-3-oxopropanoic acid + NADPH (59% activity compared to L-serine) [Escherichia coli]; 2-methyl-DL-serine + NADP+ -> 2-amino-2-methyl-3-oxopropanoic acid + NADPH (21% activity compared to L-serine) [Saccharomyces cerevisiae]; 3-hydroxypropanoate + NADP+ -> 3-oxopropanoate + NADPH (23% activity compared to L-serine) [Escherichia coli]; 3-hydroxypropanoate + NADP+ -> 3-oxopropanoate + NADPH (13% activity compared to L-serine) [Saccharomyces cerevisiae]; D-3-hydroxybutyrate + NADP+ -> 3-oxobutyrate + NADPH (1% activity compared to L-serine) [Escherichia coli]; D-3-hydroxybutyrate + NADP+ -> 3-oxobutyrate + NADPH (12% activity compared to L-serine) [Saccharomyces cerevisiae]; D-3-hydroxyisobutyrate + NADP+ -> 2-methyl-3-oxopropanoic acid + NADPH (90% activity compared to L-serine) [Escherichia coli]; D-3-hydroxyisobutyrate + NADP+ -> 2-methyl-3-oxopropanoic acid + NADPH (78% activity compared to L-serine) [Saccharomyces cerevisiae]; D-glycerate + NADP+ -> ? (48% activity compared to L-serine) [Escherichia coli]; D-glycerate + NADP+ -> ? (6% activity compared to L-serine) [Saccharomyces cerevisiae]; D-serine + NADP+ -> 2-aminomalonate semialdehyde + NADPH (83% activity compared to L-serine) [Escherichia coli, Escherichia coli YdfG]; D-serine + NADP+ -> 2-aminomalonate semialdehyde + NADPH (71% activity compared to L-serine) [Saccharomyces cerevisiae, Saccharomyces cerevisiae YMR226C]; D-threonine + NADP+ -> D-2-amino-3-oxobutanoic acid + NADPH (156% activity compared to L-serine) [Escherichia coli]; D-threonine + NADP+ -> D-2-amino-3-oxobutanoic acid + NADPH (478% activity compared to L-serine) [Saccharomyces cerevisiae]; L-3-hydroxybutyrate + NADP+ -> 3-oxobutyrate + NADPH (85% activity compared to L-serine) [Saccharomyces cerevisiae]; L-3-hydroxybutyrate + NADP+ -> 3-oxobutyrate + NADPH (9% activity compared to L-serine) [Escherichia coli]; L-3-hydroxyisobutyrate + NADP+ -> 2-methyl-3-oxopropanoic acid + NADPH (96% activity compared to L-serine) [Escherichia coli]; L-3-hydroxyisobutyrate + NADP+ -> 2-methyl-3-oxopropanoic acid + NADPH (182% activity compared to L-serine) [Saccharomyces cerevisiae]; L-allo-threonine + NADP+ -> L-2-amino-3-ketobutyrate + NADPH (best substrate; product: L-2-amino-3-ketobutyrate spontaneously decarboxylates into aminoacetone) [Escherichia coli, Saccharomyces cerevisiae]; L-allo-threonine + NADP+ -> L-2-amino-3-ketobutyrate + NADPH (137% activity compared to L-serine; product: L-2-amino-3-ketobutyrate spontaneously decarboxylates into aminoacetone) [Escherichia coli]; L-allo-threonine + NADP+ -> L-2-amino-3-ketobutyrate + NADPH (397% activity compared to L-serine; product: L-2-amino-3-ketobutyrate spontaneously decarboxylates into aminoacetone) [Saccharomyces cerevisiae]; L-glycerate + NADP+ -> ? (28% activity compared to L-serine) [Escherichia coli, Escherichia coli YdfG]; L-glycerate + NADP+ -> ? (5% activity compared to L-serine) [Saccharomyces cerevisiae, Saccharomyces cerevisiae YMR226C]; no activity with DL-homoserine, O-methyl-L-serine, N-acetyl-DL-serine, DL-isoserine, DL-threo-3-phenylserine, malonate, DL-malate, DL-lactate, DL-tartrate, D-gluconate, citrate, isocitrate, glycolate, glycerol [Escherichia coli, Saccharomyces cerevisiae, Saccharomyces cerevisiae YMR226C, Escherichia coli YdfG]; L-threonine, D-allo-threonine are poor substrates [Escherichia coli, Saccharomyces cerevisiae, Saccharomyces cerevisiae YMR226C, Escherichia coli YdfG]
Cofactors: NADP+ (dependent on) [Escherichia coli, Saccharomyces cerevisiae]; NADP+ (NAD+ cannot replace NADP+) [Escherichia coli, Saccharomyces cerevisiae]
KM: substrate specificity [Escherichia coli, Saccharomyces cerevisiae]; 0.5 mM for NADP+ (pH 9.0, 30°C) [Saccharomyces cerevisiae]; 0.54 mM for NADP+ (pH 9.0, 30°C) [Escherichia coli]; 3 mM for L-allo-threonine (pH 9.0, 30°C) [Saccharomyces cerevisiae]; 29 mM for L-allo-threonine (pH 9.0, 30°C) [Escherichia coli]; 40 mM for L-serine (pH 9.0, 30°C) [Escherichia coli]; 95 mM for L-serine (pH 9.0, 30°C) [Saccharomyces cerevisiae]
kcat: substrate specificity [Escherichia coli, Saccharomyces cerevisiae]; 4.2 s-1 for L-serine (pH 9.0, 30°C) [Escherichia coli]; 5.76 s-1 for L-allo-threonine (pH 9.0, 30°C) [Escherichia coli]; 11 s-1 for L-serine (pH 9.0, 30°C) [Saccharomyces cerevisiae]; 43.8 s-1 for L-allo-threonine (pH 9.0, 30°C) [Saccharomyces cerevisiae]
Specific activity: 2.4 µmol/min/mg (purified recombinant enzyme) [Escherichia coli]; 6 µmol/min/mg (purified recombinant enzyme) [Saccharomyces cerevisiae]
Subunits: tetramer (4 * 27000, recombinant enzyme, SDS-PAGE) [Escherichia coli]; tetramer (4 * 29000, recombinant enzyme, SDS-PAGE) [Saccharomyces cerevisiae]
Molecular weight: 27000 Da (4 * 27000, recombinant enzyme, SDS-PAGE) [Escherichia coli]; 29000 Da (4 * 29000, recombinant enzyme, SDS-PAGE) [Saccharomyces cerevisiae]; 105000 Da (recombinant enzyme, gel filtration) [Escherichia coli]; 110000 Da (recombinant enzyme, gel filtration) [Saccharomyces cerevisiae]
pH optimum: 8.5 (oxidation of L-serine) [Escherichia coli, Saccharomyces cerevisiae]
pH stability: 6.5-10 (10 min, 40°C, stable) [Escherichia coli]; 7.5-10.5 (10 min, 40°C, stable) [Saccharomyces cerevisiae]
Thermal stability: 40 °C (10 min, 0.1 M potassium phosphate, pH 7.4, 0.01% 2-mercaptoethanol, 10% glycerol, stable) [Saccharomyces cerevisiae]; 55 °C (10 min, 0.1 M potassium phosphate, pH 7.4, 0.01% 2-mercaptoethanol, 10% glycerol, stable) [Escherichia coli]
Cloning: overexpression in Escherichia coli JM109 [Escherichia coli, Saccharomyces cerevisiae]
Purification: recombinant from overproducing Escherichia coli, to homogeneity [Escherichia coli, Saccharomyces cerevisiae]